Interactions between gut microbiota, metabolites and radiotherapy in colorectal cancer: modulation of tumour microenvironment and radiotherapy sensitivity
Targeting gut microbiota and metabolites in cancer radiotherapy. Shuling Ma, et al. Clin Transl Med. 2025 Oct;15(10). PMC12483842, F2

Interactions between gut microbiota, metabolites and radiotherapy in colorectal cancer: modulation of tumour microenvironment and radiotherapy sensitivity. Diagram illustrating the interactions among intestinal microbiota, microbial metabolites, and RT sensitivity in CRC. The gut symbiotic bacterium Roseburia intestinalis enhances CRC sensitivity to RT by promoting radiation‐induced autophagy via the butyrate/OR51E1/RALB axis. SCFAs, such as butyrate, regulate p21, p57 and GADD45 via FOXO3A, enhancing CRC cells’ sensitivity to RT while protecting normal tissues and reducing toxicity. Additionally, microbial byproducts such as methylglyoxal act as radiosensitizers by increasing ROS, reducing tumour hypoxia, and activating the cGAS‐STING pathway, ultimately enhancing immune responses and improving treatment outcomes. Conversely, harmful microbial alterations, such as increased nucleotide synthesis by Bacteroides vulgatus or dysbiosis induced by an HFD, reduce RT sensitivity by promoting radiation resistance and enhancing DNA repair mechanisms. This bidirectional interaction highlights the pivotal function of the intestinal microbial community in influencing the effectiveness and side effects of RT. CRC, colorectal cancer; HFD, high‐fat diet; ROS, reactive oxygen species; RT, radiotherapy; SCFAs, short‐chain fatty acids. Source: Created with BioRender.com
